Type: protein
Organism: Homo sapiens

Targets:
[this protein] up-regulates the activity of DNMT3A by binding. PMID 21695170
[this protein] down-regulates the activity of RUNX1 by binding. PMID 17575132
[this protein] down-regulates SMAD3 by binding. PMID 9665135
[this protein] increases the expression of ANGPT1 by transcriptional regulation. PMID 15889140
[this protein] increases the expression of ANGPT2 by transcriptional regulation. PMID 15889140
[this protein] increases the expression of GATA1 by transcriptional regulation. PMID 15889140
[this protein] increases the expression of GATA2 by transcriptional regulation. PMID 15889140
[this protein] increases the expression of PBX1 by transcriptional regulation (indirect). PMID 19767769
[this protein] increases the expression of TEK by transcriptional regulation. PMID 15889140

Regulator: MECOM
Identifier: Q03112
Protein name: Histone-lysine N-methyltransferase MECOM